Organism: Saccharomyces cerevisiae S288C
Source: YMDB

Reactions of these enzymes among the pathway's metabolites:
1. D-Erythrose 4-phosphate + NAD + water => NADH + hydron + 4-Phospho-D-erythronate; enzyme: Glyceraldehyde-3-phosphate dehydrogenase 1 (TDH1)
2. 4-Phospho-D-erythronate + NAD => NADH + hydron + 2-Oxo-3-hydroxy-4-phosphobutanoic acid; enzyme: Formate dehydrogenase 2 (FDH2)

Proteins:
Glyceraldehyde-3-phosphate dehydrogenase 1 (TDH1, YJL052W, P00360); Formate dehydrogenase 2 (FDH2, P0CT22)

Metabolites:
Pyridoxine; Adenosine triphosphate; NAD; D-Glyceraldehyde 3-phosphate; NADH; Oxoglutaric acid; Pyruvic acid; D-Erythrose 4-phosphate; L-Glutamic acid; O-Phospho-4-hydroxy-L-threonine; Pyridoxal 5'-phosphate; 2-Oxo-3-hydroxy-4-phosphobutanoic acid; Pyridoxal; Pyridoxamine 5'-phosphate; Pyridoxine 5'-phosphate; Ammonium; 4-Hydroxy-L-threonine; hydron; Hydrogen peroxide; Pyridoxamine; water; oxygen; phosphate; Carbon dioxide; ADP; 2-Amino-3-phosphonopropionic acid; 1-Deoxy-D-xylulose 5-phosphate; 2-Amino-3-oxo-4-phosphonooxybutyrate; 4-Phospho-D-erythronate

Pathway: Vitamin B6 (PW002488)